Pathway figure: Investigation on the cellular mechanism of Prunetin evidenced through next generation sequencing and bioinformatic approaches against gastric cancer
Paper: Investigation on the cellular mechanism of Prunetin evidenced through next generation sequencing and bioinformatic approaches against gastric cancer. Preethi Vetrivel, et al. Sci Rep. 2022;12:11852. PMC9279440, F5
Automatic matches of the figure's words to Homo sapiens gene names (unchecked): IFNR, H2AX, TLR3, CYLD, BID, FADD, GLUL, CASP1, LOX

Caption: KEGG pathway construction on necroptosis. Path view mapper visualization of enriched genes using KEGG database in necroptosis pathway on Prunetin mediated cell death in AGS cells. (Multiple isoforms are used as average log fold change values).
